C19orf6: innate immunity interactions
Curated in InnateDB. Organism: Homo sapiens.

Complex of 22 interactors (physical association). anti tag coimmunoprecipitation, epithelial cell, embryonic kidney cell line, PMID 21903422
ZDHHC7 interacts with C19orf6 (physical association). anti tag coimmunoprecipitation, epithelial cell, embryonic kidney cell line, PMID 26186194